iJN1463: Unassigned
Organism: Pseudomonas putida KT2440
42 reactions and 51 genes.

1. Amidase (AMID4), EC 3.5.1.4
   Acetamide + H2O -> Acetate + Ammonium  (cytosol)
   Genes: ramA [PP_3846]

2. Catalase (CAT), EC 1.11.1.21, 1.11.1.6
   2 Hydrogen peroxide -> 2 H2O + O2  (cytosol)
   Genes: katE [PP_0115] or katG [PP_3668]

3. Catalase  periplasm (CATpp)
   2 Hydrogen peroxide -> 2 H2O + O2  (periplasm)
   Genes: katA [PP_0481] or PP_2887

4. Cytochrome c peroxidase (CCPpp)
   2 Ferrocytochrome c [cytosol] + Hydrogen peroxide [periplasm] -> 2 Ferricytochrome c [cytosol] + 2 H2O [periplasm]
   Genes: PP_2943

5. Dihydromonapterin reductase (DHMPTRx)
   Dihydromonapterin + H+ + Nicotinamide adenine dinucleotide - reduced -> Nicotinamide adenine dinucleotide + Tetrahydromonapterin  (cytosol)
   Genes: nfnB [PP_2432]

6. Carboxylic acid dissociation (H2CO3D)
   CO2 + H2O <-> Carbonic acid  (cytosol)
   Genes: cynT [PP_0100]

7. Carboxylic acid dissociation (H2CO3D2)
   H+ + Bicarbonate <-> Carbonic acid  (cytosol)
   Genes: PP_s0001

8. HCO3 equilibration reaction (HCO3E), EC 4.2.1.1
   CO2 + H2O <-> H+ + Bicarbonate  (cytosol)
   Genes: cynT [PP_0100]

9. NADH peroxidase (NADHPO), EC 1.11.1.1
   Hydrogen peroxide + H+ + Nicotinamide adenine dinucleotide - reduced -> 2 H2O + Nicotinamide adenine dinucleotide  (cytosol)
   Genes: ahpC [PP_2439] and ahpF [PP_2440]

10. NADPH Quinone Reductase (Ubiquinone-8) (NADPHQR2)
   H+ + Nicotinamide adenine dinucleotide phosphate - reduced + Ubiquinone-8 -> Nicotinamide adenine dinucleotide phosphate + Ubiquinol-8  (cytosol)
   Genes: qor-II [PP_3606] or qor-I [PP_0072] or PP_3720

11. Rubredoxin oxidoreductase (RDXR)
   Nicotinamide adenine dinucleotide - reduced + 2 Rubredoxin oxidized <-> H+ + Nicotinamide adenine dinucleotide + 2 Rubredoxin reduced  (cytosol)
   Genes: PP_5371 or (rubA [PP_5315] and alkT [PP_5314])

12. Selenate adenylyltransferase (SELADT), EC 2.7.7.4
   ATP + H+ + Selenate -> Adenylylselenate + Diphosphate  (cytosol)
   Genes: cysD [PP_1303] and cysNC [PP_1304]

13. Adenylyl-selenate kinase (ADSELK), EC 2.7.1.25
   Adenylylselenate + ATP -> 3'-Phosphoadenylylselenate + ADP + H+  (cytosol)
   Genes: cysD [PP_1303] and cysNC [PP_1304]

14. Phosphoadenylyl selenate reductase  thioredoxin (ADSELR)
   3'-Phosphoadenylylselenate + Reduced thioredoxin -> 2 H+ + Adenosine 3',5'-bisphosphate + Selenite + Oxidized thioredoxin  (cytosol)
   Genes: (cysH [PP_2328] and trxA [PP_5215]) or (cysH [PP_2328] and trxC [PP_5069]) or (cysH [PP_2328] and trx [PP_0510])

15. Selenate glutathione reductase (SELGTHR)
   4 Reduced glutathione + 2 H+ + Selenite -> Selenodiglutathione + Oxidized glutathione + 3 H2O  (cytosol)

16. Selenate glutathione reductase II (SELGTHR2)
   Selenodiglutathione + H+ + Nicotinamide adenine dinucleotide phosphate - reduced -> Glutathiolselenolate + Reduced glutathione + Nicotinamide adenine dinucleotide phosphate  (cytosol)

17. Selenate glutathione reductase III (SELGTHR3)
   Glutathiolselenolate + Nicotinamide adenine dinucleotide phosphate - reduced -> Reduced glutathione + Nicotinamide adenine dinucleotide phosphate + Selenide  (cytosol)

18. Glutaredoxin reductase (GRXR), EC 1.8.4.2
   Glutaredoxin (oxidized) + 2 Reduced glutathione -> Glutaredoxin (reduced) + Oxidized glutathione  (cytosol)
   Genes: grxC [PP_5054] or grx [PP_2958]

19. Phosphoadenylyl selenate reductase  glutaredoxin (ADSELR2)
   3'-Phosphoadenylylselenate + Glutaredoxin (reduced) -> Glutaredoxin (oxidized) + 2 H+ + Adenosine 3',5'-bisphosphate + Selenite  (cytosol)
   Genes: (cysH [PP_2328] and grx [PP_2958]) or (cysH [PP_2328] and grxC [PP_5054])

20. Glutathione oxidoreductase (GTHOr), EC 1.8.1.7
   Oxidized glutathione + H+ + Nicotinamide adenine dinucleotide phosphate - reduced <-> 2 Reduced glutathione + Nicotinamide adenine dinucleotide phosphate  (cytosol)
   Genes: gor [PP_3819]

21. Glutathione peridoxase (GTHPi), EC 1.11.1.9
   2 Reduced glutathione + Hydrogen peroxide -> Oxidized glutathione + 2 H2O  (cytosol)
   Genes: gpx [PP_1874] or PP_1686 or PP_0777

22. Selenophosphate synthase (SELNPS), EC 2.7.9.3
   ATP + H2O + Selenide -> AMP + Phosphate + Selenophosphate  (cytosol)
   Genes: selD [PP_0823]

23. Superoxide dismutase (SPODM), EC 1.15.1.1
   2 H+ + 2 Superoxide anion -> Hydrogen peroxide + O2  (cytosol)
   Genes: sodB [PP_0915] or sodA [PP_0946]

24. Hydrogen peroxide reductase (thioredoxin) (THIORDXi), EC 1.11.1.15, 1.11.1.16
   Hydrogen peroxide + Reduced thioredoxin -> 2 H2O + Oxidized thioredoxin  (cytosol)
   Genes: (PP_1235 and trxA [PP_5215]) or (PP_1235 and trx [PP_0510]) or (PP_1235 and trxC [PP_5069])

25. L Aminoacid acyltransferase (MTSOXINACT)
   Acetyl-CoA + Methionine sulfoximine -> N Acetylmethionine sulfoximine + Coenzyme A + H+  (cytosol)
   Genes: mnaT [PP_4846]

26. L Phosphinothricin N acyltransferase (PPTRNACT)
   Acetyl-CoA + L Phosphinothricin -> N Acetylphosphinothricin + Coenzyme A + H+  (cytosol)
   Genes: PP_1924

27. Aminoacetone:oxygen oxidoreductase(deaminating)(flavin-containing) (AACTOOR), EC 1.4.3.4, 1.4.3.21, 1.4.3.6
   Aminoacetone + H2O + O2 -> Hydrogen peroxide + Methylglyoxal + Ammonium  (cytosol)

28. Alcohol dehydrogenase (ethanol) (ALCD2x), EC 1.1.1.71, 1.1.1.1
   Ethanol + Nicotinamide adenine dinucleotide <-> Acetaldehyde + H+ + Nicotinamide adenine dinucleotide - reduced  (cytosol)
   Genes: adhP [PP_3839] or frmA [PP_1616]

29. Aldehyde dehydrogenase (acetaldehyde, NAD) (ALDD2x), EC 1.2.1.3, 1.2.1.5
   Acetaldehyde + H2O + Nicotinamide adenine dinucleotide -> Acetate + 2 H+ + Nicotinamide adenine dinucleotide - reduced  (cytosol)
   Genes: PP_2589 or aldB-I [PP_0545] or PP_2694

30. Alcohol dehydrogenase  forward rxn  ethanol   acetaldehyde (ALCDpp)
   Ethanol + Pyrroloquinoline-quinone -> Acetaldehyde + Reduced pyrroloquinoline-quinone  (periplasm)
   Genes: qedH-I [PP_2674]

31. Aldehyde dehydrogenase (propanal, NADP) (ALDD3y_copy1)
   H2O + Nicotinamide adenine dinucleotide phosphate + Propanal -> 2 H+ + Nicotinamide adenine dinucleotide phosphate - reduced + Propionate (n-C3:0)  (cytosol)

32. Cytosine 5 methyltransferase (CYTOM), EC 2.1.1.37
   S-Adenosyl-L-methionine + Cytosine <-> 5-Methylcytosine + S-Adenosyl-L-homocysteine + H+  (cytosol)
   Genes: PP_3989

33. DsbA protein reoxidation reaction (aerobic) (DSBAO1)
   Periplasmic protein disulfide isomerase I (reduced) [periplasm] + Ubiquinone-8 [cytosol] -> Periplasmic protein disulfide isomerase I (oxidized) [periplasm] + Ubiquinol-8 [cytosol]
   Genes: (dsbA [PP_0127] and PP_0190) or (dsbA [PP_0127] and dsbB [PP_0809])

34. DsbC:glutathione thiotransferase (DSBCGT)
   Protein disulfide isomerase II (oxidized) + 2 Reduced glutathione -> Protein disulfide isomerase II (reduced) + Oxidized glutathione  (periplasm)
   Genes: dsbC [PP_1469]

35. DsbG:glutathione thiotransferase (DSBGGT)
   Periplasmic disulfide isomerase/thiol-disulphide oxidase (oxidized) + 2 Reduced glutathione -> Periplasmic disulfide isomerase/thiol-disulphide oxidase (reduced) + Oxidized glutathione  (periplasm)
   Genes: dsbG [PP_4237]

36. Methionine oxidation (spontaneous) (METOX1s)
   Hydrogen peroxide + L-Methionine -> H2O + L-Methionine Sulfoxide  (cytosol)
   Genes: PP_s0001

37. L-methionine-S-oxide reductase (METSOXR1), EC 1.8.4.14, 1.8.4.13
   L-Methionine Sulfoxide + Reduced thioredoxin -> H2O + L-Methionine + Oxidized thioredoxin  (cytosol)
   Genes: ((msrA [PP_0336] or msrC [PP_1877]) and trxC [PP_5069]) or ((msrA [PP_0336] or msrC [PP_1877]) and trxA [PP_5215]) or ((msrA [PP_0336] or msrC [PP_1877]) and trx [PP_0510])

38. Methionine oxidation 2 (spontaneous) (METOX2s)
   Hydrogen peroxide + L-Methionine -> H2O + L-methionine-R-sulfoxide  (cytosol)
   Genes: PP_s0001

39. L-methionine-R-sulfoxide reductase (METSOXR2), EC 1.8.4.14
   L-methionine-R-sulfoxide + Reduced thioredoxin -> H2O + L-Methionine + Oxidized thioredoxin  (cytosol)
   Genes: ((msrA [PP_0336] or msrC [PP_1877]) and trxC [PP_5069]) or ((msrA [PP_0336] or msrC [PP_1877]) and trxA [PP_5215]) or ((msrA [PP_0336] or msrC [PP_1877]) and trx [PP_0510])

40. Thiol:disulfide reductase (DsbC) (TDSR1)
   Protein disulfide isomerase II (oxidized) [periplasm] + Fused thiol:disulfide interchange protein (reduced) [cytosol] -> Protein disulfide isomerase II (reduced) [periplasm] + Fused thiol:disulfide interchange protein (oxidized) [cytosol]
   Genes: (dsbC [PP_1469] and dsbD-I [PP_0561]) or (dsbC [PP_1469] and dsbD-II [PP_4235])

41. DsbD reductase (DSBDR)
   Fused thiol:disulfide interchange protein (oxidized) + Reduced thioredoxin -> Fused thiol:disulfide interchange protein (reduced) + Oxidized thioredoxin  (cytosol)
   Genes: (dsbD-I [PP_0561] and trxA [PP_5215]) or (dsbD-I [PP_0561] and trx [PP_0510]) or (dsbD-I [PP_0561] and trxC [PP_5069]) or (dsbD-II [PP_4235] and trxA [PP_5215]) or (dsbD-II [PP_4235] and trx [PP_0510]) or (dsbD-II [PP_4235] and trxC [PP_5069])

42. Thiol:disulfide reductase (DsbG) (TDSR2)
   Fused thiol:disulfide interchange protein (reduced) [cytosol] + Periplasmic disulfide isomerase/thiol-disulphide oxidase (oxidized) [periplasm] -> Fused thiol:disulfide interchange protein (oxidized) [cytosol] + Periplasmic disulfide isomerase/thiol-disulphide oxidase (reduced) [periplasm]
   Genes: (dsbD-II [PP_4235] and dsbG [PP_4237]) or (dsbD-I [PP_0561] and dsbG [PP_4237])

Genes: ramA, katE, katG, katA, PP_2887, PP_2943, nfnB, grxC, grx, gor, gpx, PP_1686, PP_0777, cynT, PP_s0001, msrA, msrC, trxC, trxA, trx, ahpC, ahpF, qor-II, qor-I, PP_3720, PP_5371, rubA, alkT, cysD, cysNC, selD, sodB, sodA, dsbC, dsbD-I, dsbD-II, dsbG, PP_1235, mnaT, PP_1924, cysH, adhP, frmA, qedH-I, PP_2589, aldB-I, PP_2694, PP_3989, dsbA, PP_0190, dsbB